2,8-dihydroxy-1,3-dimethoxyanthraquinone (cpd25754) in ModelSEED biochemistry

formula C16H12O6, charge 0, mass 300.0; SMILES COc1cc2c(c(OC)c1O)C(=O)c1c(O)cccc1C2=O; InChIKey FSJQILFEYGANSZ-UHFFFAOYSA-N

Synonyms: robustaquinone C

MetaCyc CPD-9617

Formed in:
- 1,7-dihydroxy-6,8-dimethoxy-2-methylanthraquinone <=> 2,8-dihydroxy-1,3-dimethoxyanthraquinone (rxn28441)
Consumed in:
- 2,8-dihydroxy-1,3-dimethoxyanthraquinone => 1,5,7-trihydroxy-6,8-dimethoxyanthraquinone (rxn28442)
- 2,8-dihydroxy-1,3-dimethoxyanthraquinone => 2,5,8-trihydroxy-1,3-dimethoxyanthraquinone (rxn28443)